EPHA1: pathway-derived functional interactions
Reactome functional interaction network. Organism: Homo sapiens.

- EPHA1 acts on [activation] CBL, RHOA.
- EPHA1 is acted on by [activation, same reaction] BLK, FGR, FYN, HCK, LCK, LYN, SRC, YES1.
- EPHA1 is functionally linked, without direction, to [same complex, shared input] EFNA1, EFNA2, EFNA3, EFNA4, EFNA5, NGEF.
- EPHA1 is functionally linked, without direction, to [same complex] ADAM10.
- EPHA1 is functionally linked, without direction, to [shared input] EFNB1, EFNB2, EFNB3, EPHA10, EPHA2, EPHA3, EPHA4, EPHA5, EPHA6, EPHA7, EPHA8, EPHB1, EPHB2, EPHB3, EPHB4, EPHB6.